Target: RSPH3
Organism: Homo sapiens
Identifier: Q86UC2
Protein name: Radial spoke head protein 3 homolog

Regulation collected from pathway and interaction resources:
1. MAPK1 (Mitogen-activated protein kinase 1) activates RSPH3 [SIGNOR, iPTMnet; PMID 19684019]
2. MAPK3 (Mitogen-activated protein kinase 3) acts on RSPH3 [PhosphoSite, iPTMnet; PMID 19684019]
3. FOXP3 (Forkhead box protein P3) regulates transcription of RSPH3 [HTRIdb; PMID 20554955]
4. Phosphorylation at Thr243 by MAPK1 [SIGNOR; PMID 19684019]
5. Phosphorylation at Thr286 by MAPK1 [SIGNOR; PMID 19684019]; MAPK3 [PhosphoSite]
6. Binding partners, no direction known: ROPN1L [HuRI, IntAct; PMID 25416956, 31515488, 32296183]

Intercellular roles and location: intracellular